Notch signaling modulates endothelial cells’ (EC) fate associated with neointimal hyperplasia
Notch Signaling in Endothelial Cells: Is It the Therapeutic Target for Vascular Neointimal Hyperplasia?. Ding-Yuan Tian, et al. Int J Mol Sci. 2017 Aug;18(8):1615. PMC5578007, F2

Notch signaling modulates endothelial cells’ (EC) fate associated with neointimal hyperplasia. (A) EC proliferation reduces neointimal hyperplasia. Notch signaling may have dual function in EC proliferation, which is dependent on the relative level of p21 expression. If the expression of p21 is above the level, Notch activation inhibits EC proliferation, however, ECs grow and proliferate when the expression of p21 is below the level. In addition, activation of Notch blocks EC regeneration and induces neointimal hyperplasia; (B) EC apoptosis contributes to neointimal hyperplasia. Upregulation of Notch-1, Notch-2, Notch-3 and downregulation of Notch-4, promote EC apoptosis, which further promotes neointimal hyperplasia; (C) Endothelial-mesenchymal transition (EndMT) contributes to neointimal hyperplasia. Notch activation can trigger EndMT and promote neointimal hyperplasia. The canonical EndMT inducer TGF-β (transforming growth factor-β) also can activate the Notch signaling pathway. FSP-1, fibroblast-specific protein 1; CD31, also known as platelet endothelial cell adhesion molecule-1 (PECAM-1).

Text mining of the figure suggests these Homo sapiens genes: NOTCH1, NOTCH4, CDH5
